# toluene 2-monooxygenase
EC 1.14.13.243
Class: Oxidoreductases > Acting on paired donors, with incorporation or reduction of molecular oxygen > With NADH or NADPH as one donor, and incorporation of one atom of oxygen into the other donor
Systematic name: toluene,NADH:oxygen oxidoreductase (2,3-dihydroxylating)
Also called: tomA1/2/3/4/5 (gene names); toluene ortho-monooxygenase

Reaction
(1) toluene + NADH + H+ + O2 = 2-methylphenol + NAD+ + H2O
(2) 2-methylphenol + NADH + H+ + O2 = 3-methylcatechol + NAD+ + H2O

Reactions in KEGG
Toluene + Oxygen + NADH + H+ <=> o-Cresol + NAD+ + H2O (R03560)
o-Cresol + Oxygen + NADH + H+ <=> 2,3-Dihydroxytoluene + NAD+ + H2O (R03608)

Substrates
toluene; NADH; H+; O2; 2-methylphenol

Products
2-methylphenol; NAD+; H2O; 3-methylcatechol

Pathways
Toluene degradation (map00623)
Metabolic pathways (map01100)
Microbial metabolism in diverse environments (map01120)

Comment
The enzyme, characterized from the bacterium Burkholderia cepacia, belongs to a class of nonheme, oxygen-dependent diiron enzymes. It contains a hydroxylase component with two binuclear iron centers, an NADH-oxidoreductase component containing FAD and a [2Fe-2S] iron-sulfur cluster, and a third component involved in electron transfer between the hydroxylase and the reductase. The enzyme dihydroxylates its substrate in two sequential hydroxylations, initially forming 2-methylphenol, which is hydroxylated to 3-methylcatechol.

Orthologs
phenol/toluene 2-monooxygenase (NADH) P4/A4 (dmpO, poxE, K16245)
phenol/toluene 2-monooxygenase (NADH) P3/A3 (dmpN, poxD, K16242)
phenol/toluene 2-monooxygenase (NADH) P5/A5 (dmpP, poxF, K16246)
phenol/toluene 2-monooxygenase (NADH) P2/A2 (dmpM, poxC, K16244)
phenol/toluene 2-monooxygenase (NADH) P1/A1 (dmpL, poxB, K16243)

History
EC 1.14.13.243 created 2019

References
Newman LM and Wackett LP. Purification and characterization of toluene 2-monooxygenase from Burkholderia cepacia G4. Biochemistry 34:14066-76 (1995) PMID:7578004
Yeager CM et al. Inactivation of toluene 2-monooxygenase in Burkholderia cepacia G4 by alkynes. Appl Environ Microbiol 65:632-9 (1999) PMID:9925593
Canada KA et al. Directed evolution of toluene ortho-monooxygenase for enhanced 1-naphthol synthesis and chlorinated ethene degradation. J Bacteriol 184:344-9 (2002) PMID:11751810
